Curated chemical-gene interactions, Comparative Toxicogenomics Database
Organism: Grapholita molesta

The compound results in decreased activity of protein:
- GSTD1 (PMID 30387866)

Compound: acetamiprid (MeSH C464485)
